Reaction catalysed:
- isopentenyl phosphate + ATP = isopentenyl diphosphate + ADP
Rhea reactions: isopentenyl phosphate + ATP = isopentenyl diphosphate + ADP (RHEA:33963)

Swiss-Prot proteins (5 in 5 organisms):
- Arabidopsis thaliana (Mouse-ear cress): IPK (Q8H1F7)
- Haloferax volcanii (strain ATCC 29605 / DSM 3757 / JCM 8879 / NBRC 14742 / NCIMB 2012 / VKM B-1768 / DS2) (Halobacterium volcanii): HVO_2762 (D4GWT7)
- Methanocaldococcus jannaschii (strain ATCC 43067 / DSM 2661 / JAL-1 / JCM 10045 / NBRC 100440) (Methanococcus jannaschii): MJ0044 (Q60352)
- Methanothermobacter thermautotrophicus (strain ATCC 29096 / DSM 1053 / JCM 10044 / NBRC 100330 / Delta H) (Methanobacterium thermoautotrophicum): MTH_47 (O26153)
- Thermoplasma acidophilum (strain ATCC 25905 / DSM 1728 / JCM 9062 / NBRC 15155 / AMRC-C165): Ta0103 (Q9HLX1)

This is EC 2.7.4.26, isopentenyl phosphate kinase.
Class: Transferases (EC 2.-.-.-) > Transferring phosphorus-containing groups (EC 2.7.-.-) > Phosphotransferases with a phosphate group as acceptor (EC 2.7.4.-)
Comments:
- The enzyme is involved in the mevalonate pathway in Archaea.
- The activity has also been identified in the plant Mentha piperita (peppermint).
- It is strictly specific for ATP but can use other phosphate acceptors such as prenyl phosphate, geranyl phosphate, or fosfomycin.
